Terpenoid biosynthesis in Inula hupehensis (Inula helianthus-aquatilis subsp. hupehensis)

Class: Secondary metabolite biosynthesis

Member: Germacrene A acid 8-beta-hydroxylase, gene CYP71BL6, UniProt A0A2H4DGV8, EC 1.14.14.168, 1.14.14.170
  germacra-1(10),4,11(13)-trien-12-oate + reduced [NADPH--hemoprotein reductase] + O2 => 8beta-hydroxygermacra-1(10),4,11(13)-trien-12-oate + oxidized [NADPH--hemoprotein reductase] + H2O + H(+) [RHEA:57964] PMID:29086444
  germacra-1(10),4,11(13)-trien-12-oate + reduced [NADPH--hemoprotein reductase] + O2 => 8-epi-inunolide + oxidized [NADPH--hemoprotein reductase] + 2 H2O [RHEA:57968] PMID:29086444
  germacra-1(10),4,11(13)-trien-12-oate + reduced [NADPH--hemoprotein reductase] + O2 => 8alpha-hydroxygermacra-1(10),4,11(13)-trien-12-oate + oxidized [NADPH--hemoprotein reductase] + H2O + H(+) [RHEA:58032] PMID:29086444
  Cofactors: heme
  Location: Membrane; Single-pass type II membrane protein
  Evidence for the pathway: experimental (PMID:29086444)
Member: 10-epi-juneol synthase, gene TPS1, UniProt A0A1L2D3T3, EC 4.2.3.172, 4.2.3.173
  (2E,6E)-farnesyl diphosphate + H2O => 10-epi-juneol + diphosphate [RHEA:14485] PMID:27231873
  (2E,6E)-farnesyl diphosphate + H2O => tau-cadinol + diphosphate [RHEA:54052] PMID:27231873
  Cofactors: Mg(2+)
  Function: Sesquiterpene synthase that catalyzes the formation of sesquiterpenes and sesquiterpenoid alcohols (PubMed:27231873). Converts farnesyl diphosphate (FPP) to 10-epi-juneol (PubMed:27231873). Converts FPP to tau-cadinol (PubMed:27231873). 10-epi-juneol is the major product (PubMed:27231873).
  Evidence for the pathway: curator inference
